Abacavir ADME

Organism: Homo sapiens
Source: Reactome R-HSA-2161522

Part of: Drug ADME
Child pathways:
- Abacavir metabolism
- Abacavir transmembrane transport

Abacavir is a nucleoside analogue reverse transcriptase inhibitor with antiretroviral activity, widely used in combination with other drugs to treat HIV-1 infection (Yuen et al. 2008). Its uptake across the plasma membrane is mediated by organic cation transporters SLC22A1, 2, and 3; the transport proteins ABCB1 and ABCG2 mediate its efflux. Abacavir itself is a prodrug. Activation requires phosphorylation by a cytosolic adenosine phosphotransferase and deamination by ADAL deaminase to yield carbovir monophosphate. Cytosolic nucleotide kinases convert carbovir monophosphate to carbovir triphosphate, the active HIV reverse transcriptase inhibitor. Abacavir can be glucuronidated or oxidized to a 5'-carboxylate; these are the major forms in which it is excreted from the body.
References, PMID: 18479171

Genes (sub-pathways included) (9): ABCB1, ABCG2, ADH1A, MAPDA, NT5C2, PCK1, SLC22A1, SLC22A2, SLC22A3